TPP regulon
Shewanella sp ANA-3, RegPrecise 3

Biological process: Thiamine biosynthesis
Effector: Thiamine pyrophosphate
Regulator family: RF00059
Regulog: TPP - Shewanellaceae
Regulator type: RNA regulatory element
Size: 10 genes in 2 operons
Method: comparative genomics reconstruction; positions are relative to the first gene's start codon

Regulated operons:
- omp_thi-ykoF-pnuT-thiK. Element: TAGCGCCGCCAAGGG... at -165 (score 67.3). Genes: omp_thi (Shewana3_2500): predicted thiamin-specific outer membrane transporter, TonB-dependent; ykoF (Shewana3_2499): Thiamin/hydroxymethyl pyrimidine-binding YkoF, putative; pnuT (Shewana3_2498): Predicted thiamin transporter PnuT; thiK (Shewana3_2497): predicted thiamine kinase, aminoglycoside phosphotransferase family.
- thiC-thiDE-thiF-thiS-thiG-thiH. Element: CCATCTTGTCGGAGT... at -257 (score 72.6). Genes: thiC (Shewana3_1936): Phosphomethylpyrimidine synthase; thiDE (Shewana3_1937): Phosphomethylpyrimidine kinase (EC 2.7.4.7) / Thiamin-phosphate pyrophosphorylase (EC 2.5.1.3); thiF (Shewana3_1938): Sulfur carrier protein adenylyltransferase ThiF; thiS (Shewana3_1939): Sulfur carrier protein ThiS; thiG (Shewana3_1940): Thiazole synthase; thiH (Shewana3_1941): 2-iminoacetate synthase (EC 1.3.99.n2).
